RbsR regulon
Lactobacillus sakei subsp. sakei 23K, RegPrecise 3

Biological process: Ribose utilization
Effector: Ribose
Regulator family: LacI
Regulator locus tag: LSA0203
Regulog: RbsR - Lactobacillaceae
Regulator type: Transcription factor
Regulation mode: repressor
Size: 4 genes in 1 operons
Method: comparative genomics reconstruction; positions are relative to the first gene's start codon

Regulated operons:
Operon rbsU-rbsD-rbsK-rbsR
  Site: TTAGTAAAACGTTTTACTAA at -49 (score 6.9)
  rbsU (LSA0200): Putative ribose uptake protein RbsU, GRP transporter family (TC 2.A.7.5)
  rbsD (LSA0201): D-ribose pyranase (D-ribose mutarotase) (EC 5.5.1.n1)
  rbsK (LSA0202): Ribokinase (EC 2.7.1.15)
  rbsR (LSA0203): Transcriptional repressor of ribose utilization, LacI family
